Text mining of the figure suggests these Homo sapiens genes: LINC01419, MIR8070, RAD51AP1

Caption: Mechanism of synergy between the LINC01419/miR-8070/RAD51AP1 axis and HBV in HBV-associated HCC. As a ceRNA, LINC01419 competitively binds to miR-8070, leading to the upregulation of RAD51AP1, which stimulates the increase of HBV cccDNA and promotes HBV replication. HBV replication in turn enhances the ceRNA axis, forming a positive feedback loop that activates the Wnt/β-catenin signaling pathway and promotes the development of HCC
Paper: Identification of RAD51AP1 as a key gene in hepatitis B virus-associated hepatocellular carcinoma. Meiling Wan, et al. Heliyon. 2025 Jan 15;11(1). PMC11755046, F9
Pathway figure: Synergy between the LINC01419/miR-8070/RAD51AP1 axis and HBV in HBV-associated HCC
